Pathway: lipoprotein biosynthesis (diacylglyceryl transfer)
Organism: Staphylococcus aureus (strain bovine RF122 / ET3-1)

Class: Protein modification

Member: Phosphatidylglycerol--prolipoprotein diacylglyceryl transferase, gene lgt (SAB0714), UniProt Q2YSG7, EC 2.5.1.145
  L-cysteinyl-[prolipoprotein] + a 1,2-diacyl-sn-glycero-3-phospho-(1'-sn-glycerol) = an S-1,2-diacyl-sn-glyceryl-L-cysteinyl-[prolipoprotein] + sn-glycerol 1-phosphate + H(+) [RHEA:56712]
  Location: Cell membrane; Multi-pass membrane protein
  Evidence for the pathway: by sequence model
